EC 3.4.24.27: thermolysin (BRENDA) (part 2 of 8)
Reaction: preferential cleavage: -/-Leu > -/-Phe

Substrates and products (continued):
- bovine alpha-lactalbumin + H2O -> ? (reaction at 25°C and 70°C under nonreducing conditions. At 25°C, substrate undergoes limited hydrolysis leading to peptides no longer degraded. At 70°C, protein is first quickly cleaved, then unfolded, leading to the release of intermediate peptides that may be further degraded); Bacillus thermoproteolyticus [NNegue 2006]
- bovine beta-lactoglobulin A + H2O -> ? (analysis of 25 peptides released by enzyme at 37°C, comparison with peptides relased at 25°C, 60 and 80°C. Test of peptides for angiotensin-converting enzyme inhibiting activity); Bacillus thermoproteolyticus [Hernandez-Ledesma 2006]
- Bovine serum albumin + H2O -> ?; Halobacillus sp., Halobacillus sp. SCSIO 20089 [Yang 2013]
- Carbobenzoxy-Gly-Pro-Leu-Ala-Pro + H2O -> ?; Bacillus thermoproteolyticus [Ohta 1966]
- carbobenzoxy-L-aspartic acid + L-phenylalanine methyl ester -> carbobenzoxy-L-aspartyl-L-phenylalanine methyl ester (condensation, the enzyme is enantioselective for the desired L-phenylalanine methyl ester substrate from a racemic mixture of DL-phenylalanine methyl ester. In contrast, although both enantiomers of carbobenzoxy-L-aspartic acid can bind to the enzyme, only carbobenzoxy-L-aspartic acid is used since carbobenzoxy-D-aspartic acid inhibits the enzyme, substrate carbobenzoxy-L-aspartic acid binding structures, detailed overview; product: precipitation as the water-insoluble Phe-OMe salt drives the overall reaction in the direction of peptide synthesis); Bacillus thermoproteolyticus [Birrane 2014]
- casein + H2O -> ?; Bacillus thermoproteolyticus, Bacillus thermoproteolyticus Rokko [Yasukawa 2007a, Pazhang 2006, Yasukawa 2007b, Yasukawa 2006, Kusano 2009, Kusano 2010b, Menach 2010, Chen 2012]
- casein + H2O -> ? (from bovine milk); Bacillus thermoproteolyticus [Takita 2008]
- casein + H2O -> L-tyrosine + ?; Halobacillus sp. [Yang 2013]
- casein + H2O -> L-tyrosine + ? (from bovine milk); Bacillus thermoproteolyticus [Menach 2012]
- cellular prion protein + H2O -> ? (thermolysin degrades cellular prion protein while preserving both proteinase K-sensitive and proteinase K-resistant isoforms of disease-related prion protein in both rodent and human prion strains. In variant Creutzfeldt-Jakob disease, up to 90% of total prion protein present in the brain resists degradation with thermolysin, whereas only about 15% of this material resists digestion by proteinase K); Bacillus thermoproteolyticus [Cronier 2008]
- Collagen + H2O -> ?; Halobacillus sp., Halobacillus sp. SCSIO 20089 [Yang 2013]
- Collagen + H2O -> ? (collagen in solid articular cartilage at 70°C. Overnight digestion with thermolysin completely solubilized cartilage. Following thermolysin treatments, almost all glycosaminoglycans are extracted from the cartilage); Bacillus thermoproteolyticus [Osago 2018]
- Collagen + H2O -> ? (from bovine achilles tendon); Bacillus thermoproteolyticus, Bacillus thermoproteolyticus Rokko [Sato 2012]
- complement component C3 + H2O -> ? (proteolytic activity of thermolysin against C3 is time and dose-dependent); Leptospira interrogans serovar Copenhageni, Leptospira interrogans serovar Copenhageni Fiocruz L1-130 [Chura-Chambi 2018]
- Dansyl peptides + H2O -> ?; Bacillus thermoproteolyticus [Yang 1994]
- dansyl-Ala-Ala-Phe-Ala + H2O -> ?; Bacillus thermoproteolyticus [Yang 1994]
- dansyl-Ala-Leu-Ala + H2O -> ?; Bacillus thermoproteolyticus [Yang 1994]
- dansyl-Ala-Phe-Ala + H2O -> ?; Bacillus thermoproteolyticus [Yang 1994]
- dansyl-Gly-Gly-Leu-Gly + H2O -> ?; Bacillus thermoproteolyticus [Yang 1994]
- dansyl-Gly-Leu-Gly + H2O -> ?; Bacillus thermoproteolyticus [Yang 1994]
- dansyl-Gly-Leu-Phe + H2O -> ?; Bacillus thermoproteolyticus [Yang 1994]
- Dansyl-Gly-Phe-Ala + H2O -> ?; Bacillus thermoproteolyticus [Yang 1994]
- dansyl-Gly-Phe-Gly + H2O -> ?; Bacillus thermoproteolyticus [Yang 1994]
- dansyl-Gly-Phe-Phe + H2O -> ?; Bacillus thermoproteolyticus [Yang 1994]
- DL-phenylalanine methyl ester + L-aspartic acid -> D-phenylalanine methyl ester + L-alpha-aspartame; Bacillus proteolyticus [Oyama 1992]
- Elastin + H2O -> ?; Halobacillus sp. [Yang 2013]
- Elastin + H2O -> ? (from bovine neck ligament); Bacillus thermoproteolyticus, Bacillus thermoproteolyticus Rokko [Sato 2012]
- enzyme prefers basic resiudes in P3’ position; products: (not stated); Bacillus thermoproteolyticus [Oda 2005]
- F-Asp-PheOMe + H2O <=> ? (dipeptide synthesis); Bacillus thermoproteolyticus [Murakami 2001]
- FA-glycyl-L-leucine amide + H2O -> ?; Bacillus thermoproteolyticus [Inouye 1997]
- feather + H2O -> ?; Halobacillus sp. [Yang 2013]
- furylacryloyl-Gly-Leu-NH2 + H2O -> furylacryloyl-Gly + Leu-NH2; Bacillus thermoproteolyticus [Feder 1974]
- Gelatin + H2O -> ?; Halobacillus sp., Halobacillus sp. SCSIO 20089 [Yang 2013]
- GFA + H2O -> Phe-Ala + Gly; Bacillus thermoproteolyticus [Ligne 1997]
- GFS + H2O -> Gly + Phe-Ser; Bacillus thermoproteolyticus, Bacillus thermoproteolyticus Rokko [Ligne 1997, Baltora-Rosset 1999]
- GFSA + H2O -> ?; Bacillus thermoproteolyticus, Bacillus thermoproteolyticus Rokko [Baltora-Rosset 1999]
- GFSA + H2O -> Gly-Phe + Phe-Ser-Ala + Gly + Ser-Ala; Bacillus thermoproteolyticus [Ligne 1997]
- GFSAK + H2O -> ?; Bacillus thermoproteolyticus, Bacillus thermoproteolyticus Rokko [Baltora-Rosset 1999]
- GFSAKN + H2O -> ?; Bacillus thermoproteolyticus, Bacillus thermoproteolyticus Rokko [Baltora-Rosset 1999]
- GFSAKNQS + H2O -> ?; Bacillus thermoproteolyticus, Bacillus thermoproteolyticus Rokko [Baltora-Rosset 1999]
- Gly-Phe-Leu + H2O -> Phe-Leu + Gly-Phe + Gly + Leu; Bacillus thermoproteolyticus [Ligne 1997]
- H-Gly-Phe-Ala-OH + H2O -> ?; Bacillus thermoproteolyticus, Bacillus thermoproteolyticus Rokko [Ligne 1997]
- H-Gly-Phe-Leu-OH + H2O -> ?; Bacillus thermoproteolyticus, Bacillus thermoproteolyticus Rokko [Ligne 1997]
- H-Gly-Phe-Ser-Ala-Lys-Asn-Gln-Ser-Asn-Gln-Arg-OH + H2O -> ?; Bacillus thermoproteolyticus, Bacillus thermoproteolyticus Rokko [Ligne 1997]
- H-Gly-Phe-Ser-Ala-Lys-Asn-Gln-Ser-OH + H2O -> ?; Bacillus thermoproteolyticus, Bacillus thermoproteolyticus Rokko [Ligne 1997]
- H-Gly-Phe-Ser-OH + H2O -> ?; Bacillus thermoproteolyticus, Bacillus thermoproteolyticus Rokko [Ligne 1997]
- H-Gly-Ser-Ala-OH + H2O -> ?; Bacillus thermoproteolyticus [Ligne 1997]
- Hemoglobin + H2O -> ?; Halobacillus sp., Halobacillus sp. SCSIO 20089 [Yang 2013]
- hide powder azure + H2O -> ?; Staphylococcus pseudintermedius [Wladyka 2008]
- leucine enkephalin + H2O -> ?; Bacillus thermoproteolyticus, Bacillus thermoproteolyticus Rokko [Marie-Claire 1997, Marie-Claire 1998]
- Mca-Arg-Pro-Pro-Gly-Phe-Ser-Ala-Phe-Lys(Dnp)-OH + H2O -> ?; Bacillus thermoproteolyticus [Gokhale 2007]
- N'-[3-(2-furyl)acryloyl]glycyl-L-leucinamide + H2O -> ?; Bacillus thermoproteolyticus [Khan 2010]
- N,N'-diBoc-dityrosyl-(Ile-isoniazid)2 + H2O -> N,N'-diBoc-dityrosyl + 2 Ile-isoniazid; Bacillus thermoproteolyticus [Kim 2015]
- N,N'-diBoc-dityrosyl-(Phe-isoniazid)2 + H2O -> N,N'-diBoc-dityrosyl + 2 Phe-isoniazid; Bacillus thermoproteolyticus [Kim 2015]
- N-(2,3-dimethylphenyl)-2-hydroxy-3-nitro-benzamide + H2O -> ?; Bacillus thermoproteolyticus [Khan 2009]
- N-(2,4-dimethylphenyl)-2-hydroxy-3-nitro-benzamide + H2O -> ?; Bacillus thermoproteolyticus [Khan 2009]
- N-(2,5-dimethylphenyl)-2-hydroxy-3-nitrobenzamide + H2O -> ?; Bacillus thermoproteolyticus [Khan 2009]
- N-(2-chloro-4-nitrophenyl)-2-hydroxy-3-nitro-benzamide + H2O -> ?; Bacillus thermoproteolyticus [Khan 2009]
- N-(2-chloro-6-methylphenyl)-2-hydroxy-3-nitrobenzamide + H2O -> ?; Bacillus thermoproteolyticus [Khan 2009]
- N-(2-ethylphenyl)-2-hydroxy-3-nitrobenzamide + H2O -> ?; Bacillus thermoproteolyticus [Khan 2009]
- N-(3-[2-furyl]acryloyl)-Gly-Leu amide + H2O -> ?; Bacillus thermoproteolyticus [Rocha-Martin 2018]
- N-(4-methoxyphenylazoformyl)-Leu-Leu-OH + H2O -> ? (a synthetic substrate); Geobacillus stearothermophilus, Geobacillus stearothermophilus MK232 [Inouye 2007b]
- N-(5-chloro-2-methoxyphenyl)-2-hydroxy-3-nitro-benzamide + H2O -> ?; Bacillus thermoproteolyticus [Khan 2009]
- N-(Benzyloxycarbonyl)-L-Phe + L-Phe methyl ester -> N-(Benzyloxycarbonyl)-L-Phe-L-Phe methyl ester + H2O; Bacillus thermoproteolyticus [Nurul Alam 1996, Inagaki 1994]
- N-[3-(2-furyl)acryloyl]-Gly-L-Leu amide + H2O -> ?; Bacillus thermoproteolyticus [Kusano 2006, Inouye 2006, Kusano 2009, Kusano 2010a, Kusano 2010b]
- N-[3-(2-furyl)acryloyl]-Gly-L-Leu-NH2 + H2O -> ?; Bacillus thermoproteolyticus [Muta 2002, Oneda 2004]
- N-[3-(2-furyl)acryloyl]-Gly-Phe-NH2 + H2O -> ?; Halobacillus sp. [Yang 2013]
- N-[3-(2-furyl)acryloyl]-glycyl-L-leucine amide + H2O -> ?; Bacillus thermoproteolyticus [Menach 2012]
- N-[3-(2-furyl)acryloyl]-glycyl-L-leucine amide + H2O -> ? (i.e. FAGLA); Bacillus thermoproteolyticus [Yasukawa 2007a, Takita 2008, Tatsumi 2007, Hashida 2007a, Hashida 2007b, Yasukawa 2007b]
- N-[3-(2-furyl)acryloyl]-glycyl-L-leucine amide + H2O -> N-[3-(2-furyl)acryloyl]-glycine + L-leucine amide; Bacillus sp. (in: Bacteria), Bacillus thermoproteolyticus [Ceruso 2012, Menach 2010]
- N-[3-(2-furyl)acryloyl]-glycyl-L-leucine amide + H2O <=> ?; Bacillus thermoproteolyticus [Kuzuya 2001]
- N-[3-(2-furyl)acryloyl]-L-leucine-L-alanine amide + H2O -> ? (i.e. FALAA); Bacillus thermoproteolyticus [Hashida 2007b]
- N-[3-(2-furyl)acryloyl]-Phe-Ala amide + H2O -> ?; Bacillus thermoproteolyticus [Inouye 1997]
- N-[3-(2-furyl)acryloyl]glycyl-L-leucinamide + H2O -> ?; Bacillus thermoproteolyticus [Khan 2009]
- N-benzyloxycarbonyl-Gly-L-Leu amide + H2O -> N-benzyloxycarbonyl-Gly + L-Leu amide; Bacillus sp. (in: Bacteria) [Matsumiya 2011]
- N-benzyloxycarbonyl-L-Asp-L-Phe-methyl ester + H2O -> N-benzyloxycarbonyl-L-Asp + L-Phe-methyl ester; Bacillus thermoproteolyticus [Menach 2010]
- N-carbobenzoxy-Gly-L-Leu-NH2 + H2O -> ?; Bacillus thermoproteolyticus [Matsumiya 2004]
- N-carbobenzoxy-L-Asp-L-Phe methyl ester + H2O -> ?; Bacillus thermoproteolyticus, Geobacillus stearothermophilus, Geobacillus stearothermophilus MK232, Bacillus thermoproteolyticus Rokko [Yasukawa 2007a, Inouye 2007b, Tatsumi 2007, Hashida 2007a, Yasukawa 2007b, Kusano 2010b, Chen 2012]
- N-carbobenzoxy-L-Asp-L-Phe-methyl ester + H2O -> ?; Bacillus thermoproteolyticus [Oneda 2004]
- N-carbobenzoxy-L-Asp-L-Phe-methyl ester + H2O -> N-carbobenzoxy-L-Asp + L-Phe-methyl ester; Bacillus thermoproteolyticus [Kusano 2006, Inouye 2006]
- N-carbobenzoxy-L-Asp-L-Phe-methyl ester + H2O <=> N-carbobenzoxy-L-aspartic acid + L-phenylalanine methyl ester; Bacillus thermoproteolyticus [Kusano 2010a]
- N-carbobenzoxy-L-aspartyl-L-phenylalanine methyl ester + H2O -> ?; Bacillus thermoproteolyticus [Menach 2012]
- N-carbobenzyloxy-L-Asp-L-Phe methyl ester + H2O -> ?; Bacillus thermoproteolyticus [Kawasaki 2005]
- N-carboxybenzoyl-L-aspartyl-L-phenylalanine methyl ester + H2O -> ?; Bacillus thermoproteolyticus [Inouye 1997]
- Nalpha-benzyloxycarbonyl-L-aspartyl-L-phenylalanine methyl ester + H2O -> ?; Bacillus thermoproteolyticus [Kuzuya 2001]
- Oxidized insulin B-chain + H2O -> ? (major cleavage at the peptide bonds of His5-Leu6, His10-Leu11, Ala14-Leu15, Tyr16-Leu17, Leu17-Val18, Gly23-Phe24, Phe24-Phe25, Phe25-Tyr26); Aspergillus oryzae [Morihara 1968]
- oxyquinoline + H2O -> ?; Bacillus thermoproteolyticus [Khan 2009]
- Phe-Leu-Ala-NH(CH2)2NH-dansyl + H2O -> ?; Bacillus thermoproteolyticus [Yang 1994]
- Pro-urokinase + H2O -> ? (thermolysin activates thrombin-inactivated pro-urokinase nearly as rapidly as it does the native zymogen, cleavage of Arg156-Phe157 and Lys158-Ile159); Bacillus thermoproteolyticus [Marcotte 1993]
- soy protein isolate + H2O -> ?; Bacillus thermoproteolyticus [Asaoka 2009]
- tryptic hydrolysate of bovine beta casein + H2O -> ?; Bacillus thermoproteolyticus [Lapointe 2004]
- Tyr-Gly-Gly-Phe-Leu + H2O -> ?; Bacillus thermoproteolyticus [Gaucher 1999]
- Z-Arg-PheOMe + H2O -> ? (dipeptide synthesis); Bacillus thermoproteolyticus [Murakami 2001]

Metals and ions:
- mechanism of salt-induced activation; Bacillus thermoproteolyticus [Tatsumi 2007]
- thermolysin activity as well as its stability is remarkably enhanced by high concentration of neutral salts consisting of Na+, K+, Cl-, and Br- in the synthesis and hydrolysis of N-carbobenzoxy-L-aspertyl-L-phenylalanine methyl ester and hydrolysis of N-[3-(2-furyl)acryloyl]-glycyl-L-leucine amide; Bacillus thermoproteolyticus [Hashida 2007a]
- Ba2+ (activates 8% at 1 mM, 15% at 5 mM); Halobacillus sp. [Yang 2013]
- Ca2+; Geobacillus stearothermophilus, Bacillus thermoproteolyticus [Inouye 2007b, Pazhang 2006]
- Ca2+ (4 calcium ions required for structural stability); Bacillus thermoproteolyticus [Muta 2002]
- Ca2+ (CaCl2 does not exert any significant influence on the activity of immobilized thermolysin, but stabilizes the enzyme in absence of Zn2+); Bacillus thermoproteolyticus [Chen 2012]
- Ca2+ (TLN contains one zinc ion and four calcium ions, and these ions contribute to enzymatic catalysis and structural stability); Bacillus sp. (in: Bacteria) [Matsumiya 2011]
- Ca2+ (activates 36% at 1 mM, 48% at 5 mM); Halobacillus sp. [Yang 2013]
- Ca2+ (contains 4 structural calcium ions); Bacillus thermoproteolyticus [Marie-Claire 1997]
- Ca2+ (four Ca2+ ions are required for thermostability); Bacillus thermoproteolyticus [Khan 2010]
- Ca2+ (four Ca2+ per enzyme molecule are required for enzyme stability); Bacillus thermoproteolyticus [Inouye 2007b]
- Ca2+ (four ions per enzyme molecule required for stability); Bacillus thermoproteolyticus [Yasukawa 2007a, Hashida 2007a, Hashida 2007b, Gokhale 2007, Yasukawa 2007b]
- Ca2+ (protease binds calcium ions in the regions that are involved in the autolytic maturation process, at least one of the calcium ions plays a regulatory role. This calcium ion plays an important role as a switch that modulates the protease between stable and unstable states as appropriate to the biological need); Geobacillus stearothermophilus [Eijsink 2011]
- Ca2+ (required); Bacillus sp. (in: Bacteria), Bacillus thermoproteolyticus [Ceruso 2012, Menach 2010]
- Ca2+ (required for stability); Bacillus thermoproteolyticus [Takita 2008]
- Ca2+ (stablizes the enzyme); Bacillus thermoproteolyticus [Menach 2012]
- Ca2+ (there are two adjacent calcium ions seemingly firmly bound inside the surface of the molecule by chelation to five acidic groups: Asp138, Glu177, Asp185, Glu190 and Asp191, two additional calcium binding sites are at exposed surface regions, one chelated by Asp57 and possibly also by Asp59 and the other chelated by Asp200); Bacillus thermoproteolyticus [Matthews 1972]
- Ca2+ (thermolysin consists of four Ca2+ ligand ions necessary for stability); Bacillus thermoproteolyticus [Hu 2009]
- Ca2+ (thermolysin has four calcium ions responsible for its thermostability); Bacillus cereus, Bacillus thermoproteolyticus [Adekoya 2009]
- CaCl2 (required); Bacillus thermoproteolyticus [Kim 2015]
- Co2+ (2fold activation at 0.4 mM); Bacillus thermoproteolyticus [Kudryashova 1998]
- Co2+ (active zinc ion in thermolysin can be substituted by Co2+, doubles activity); Bacillus thermoproteolyticus [Kuzuya 2001]
- Co2+ (increases the activity 3-4fold at up to 2 mM, but inhibits at 2-18 mM, activation-and-inhibition dual effects of Co2+ ion are analysed kinetically, Co2+-dependent activation is inhibited competitively by Zn2+ ion at 0.0001-0.001 mM); Bacillus thermoproteolyticus [Hashida 2007a]
- Co2+ (the active site zinc atom of thermolysin is replaced by cobalt); Bacillus thermoproteolyticus [Ceruso 2012]
- K+ (activates, preference of monovalent cations in descending order: Na+, K+, Li+); Bacillus thermoproteolyticus [Tatsumi 2007]
- Li+ (activates, preference of monovalent cations in descending order: Na+, K+, Li+); Bacillus thermoproteolyticus [Tatsumi 2007]
- Mg2+ (activates 12% at 1 mM, 37% at 5 mM); Halobacillus sp. [Yang 2013]
- Mn2+ (activates 12% at 1 mM, 25% at 5 mM); Halobacillus sp. [Yang 2013]
- Na+ (4 M Na+ stimulates the hydrolytic activity of wild type thermolysin about 13fold); Bacillus thermoproteolyticus [Kusano 2010b]
- Na+ (activates, preference of monovalent cations in descending order: Na+, K+, Li+, the bell-shaped pH dependence profile of the FAGLA-hydrolyzing activity of thermolysin is shifted from pH 5.4 to pH 6.7 by the addition of 4 M NaCl); Bacillus thermoproteolyticus [Tatsumi 2007]
- NaBr (4 M enhances activity 13-15 times); Bacillus thermoproteolyticus [Kuzuya 2001]
- NaCl (4 M enhances activity 13-15 times); Bacillus thermoproteolyticus [Kuzuya 2001]
- NaCl (activates); Bacillus thermoproteolyticus [Yasukawa 2007a]
- NaCl (activates at 3 M); Bacillus thermoproteolyticus [Chen 2012]
- NaCl (activates the mutant enzymes at 4 M to 17-19fold of wild-type enzyme activity, overview); Bacillus thermoproteolyticus [Takita 2008]
- NaCl (activity is remarkably enhanced by 1-5 M neutral salts); Bacillus thermoproteolyticus [Inouye 1997]
- NaCl (induces activation); Bacillus thermoproteolyticus [Muta 2002]
- NaCl (induces enzyme activation, activation of mutant enzymes is reduced compared to the wild-type enzyme); Bacillus thermoproteolyticus [Menach 2010]
- NaCl (required); Bacillus thermoproteolyticus [Kim 2015]
- NaSCN (3fold increase in catalytic activity of thermolysin when the NaSCN concentration is increased to 1 M, but decrease in catalytic activity at higher concentrations of NaSCN); Bacillus sp. (in: Bacteria) [Ceruso 2012]
- Zinc (the three zinc ligands are two histidines and glutamic acid); Bacillus thermoproteolyticus [Matthews 1972]
- Zinc (zinc metalloproteinase); Bacillus thermoproteolyticus [Nishino 1978, Nishino 1979, Holmes 1981]
- Zn2+; Bacillus thermoproteolyticus [Pazhang 2006]
- Zn2+ (TLN contains one zinc ion and four calcium ions, and these ions contribute to enzymatic catalysis and structural stability); Bacillus sp. (in: Bacteria) [Matsumiya 2011]
- Zn2+ (Zn-dependent); Bacillus thermoproteolyticus [Kudryashova 1998]
- Zn2+ (a Zn2+ metalloprotease); Bacillus thermoproteolyticus [Birrane 2014]
- Zn2+ (a single catalytic Zn2+ ion is essential for hydrolytic activity); Bacillus thermoproteolyticus [Khan 2010]
- Zn2+ (a zinc metalloprotease); Bacillus thermoproteolyticus, Geobacillus stearothermophilus [Blumberger 2007, Chen 2012, Ke 2013]
- Zn2+ (a zinc metalloproteinase); Geobacillus stearothermophilus [Inouye 2007b]
- Zn2+ (a zinc metalloproteinase that contains a HEXXH motif, one Zn2+ per enzyme molecule is required for activity); Bacillus thermoproteolyticus [Inouye 2007b]
- Zn2+ (active zinc ion in thermolysin); Bacillus thermoproteolyticus [Kuzuya 2001]
- Zn2+ (comparison of metal preferences of Escherichia coli peptide deformylase and Bacillus thermoproteolyticus thermolysin. Both enzymes catalyze via the same chemical steps, and reproduce their different preferences for zinc or iron as competent cofactors. In thermolysin, the substrate is strongly activated and can serve as the fifth coordination ligand of zinc prior to the chemical steps. When iron replaces zinc, its stronger interaction with the hydroxide ligand may lead to higher activation barrier in thermolysin); Bacillus thermoproteolyticus [Dong 2008]
- Zn2+ (contains Zn2+); Bacillus cereus, Bacillus thermoproteolyticus [Adekoya 2009]
- Zn2+ (dependent on); Bacillus thermoproteolyticus [Marguerre 2009]
- Zn2+ (dependent on, thermolysin is a bacterial zinc metalloproteinase. The active site zinc atom is tetrahedrally coordinated when the inhibitors N-benzyloxycarbonyl-tryptophan or N-benzyloxycarbonyl-phenylalanine are bound to thermolysin); Bacillus sp. (in: Bacteria) [Ceruso 2012]
- Zn2+ (metalloprotease); Bacillus thermoproteolyticus [Ceruso 2012]
- Zn2+ (one ion per enzyme molecule essential for activity, the enzyme contains the HEXXH motif constituting the zinc catalytic site); Bacillus thermoproteolyticus [Gokhale 2007]
- Zn2+ (one ion per enzyme molecule required for activity); Bacillus thermoproteolyticus [Yasukawa 2007a, Hashida 2007a, Hashida 2007b]
- Zn2+ (required for activity); Bacillus thermoproteolyticus [Takita 2008]
- Zn2+ (required for enzyme activity); Bacillus thermoproteolyticus [Muta 2002]
- Zn2+ (residues H142, H146, and E166 coordinate the catalytic zinc); Bacillus thermoproteolyticus [Khan 2009]
- Zn2+ (stereochemical relationships between Gln128, Glu143, Gln225, Asp226, His231 and active site Zn2+ of thermolysin, overview); Bacillus thermoproteolyticus [Tatsumi 2007]
- Zn2+ (the enzyme has a catalytic zinc ion at the active site cleft with a tetrahedral coordination formed by the two histidines of a HEXXH motif, and a glutamic acid located 18-72 residues C-terminal of the HEXXH motif. The fourth zinc coordinating ligand in the free enzyme is a water molecule); Bacillus thermoproteolyticus [Adekoya 2014]
- Zn2+ (thermolysin consists of three Zn2+ ligand ions necessary for activity); Bacillus thermoproteolyticus [Hu 2009]
- Zn2+ (zinc endopeptidase); Bacillus thermoproteolyticus [English 1999]
- Zn2+ (zinc metalloprotease, no efect on activity by exogenous Zn2+ at 1 mM, inhibitory at 5 mM); Halobacillus sp. [Yang 2013]
- Zn2+ (zinc metalloproteinase, one ion per enzyme molecule required for activity); Bacillus thermoproteolyticus [Yasukawa 2007b]
- Zn2+ (zinc-containing neutral metalloendoprotease); Bacillus thermoproteolyticus [Takeuchi 1999]
- Zn2+ (zinc-metallopeptidase); Bacillus thermoproteolyticus [Marie-Claire 1997]

References:
[Ohta 1966] Ohta, Y.; Ogura, Y.; Wada, A. Thermostable protease from thermophilic bacteria. I. Thermostability, physiocochemical properties, and amino acid composition (1966), J. Biol. Chem., 241, 5919-5925.
[Nurul Alam 1996] Nurul Alam, M.; Tadasa, K.; Kayahara, H. Kinetic behavior of activation of thermolysin by normal alcohols (1996), Biotechnol. Lett., 18, 45-50.
[Inagaki 1994] Inagaki, T.; Tadasa, K.; Kayahara, H. Modification effects of organic solvents on microenvironment of the enzyme in thermolysin-catalyzed peptide synthesis of N-(benzyloxycarbonyl)-L-phenylalanyl-L-phenylalanine methyl ester (1994), Biosci. Biotechnol. Biochem., 58, 1439-1442.
[Marcotte 1993] Marcotte, P.A.; Henkin, J. Characterization of the activation of pro-urokinase by thermolysin (1993), Biochim. Biophys. Acta, 1161, 105-112.
[Yang 1994] Yang, J.J.; van Wart, H.E. Kinetics of hydrolysis of dansyl peptide substrates by thermolysin: analysis of fluorescence changes and determination of steady-state kinetic parameters (1994), Biochemistry, 33, 6508-6515.
[Feder 1974] Feder, J.; Brougham, L.R.; Wildi, B.S. Inhibition of thermolysin by dipeptides (1974), Biochemistry, 13, 1186-1189.
[Nishino 1978] Nishino, N.; Powers, J.C. Peptide hydroxamic acids as inhibitors of thermolysin (1978), Biochemistry, 17, 2846-2850.
[Nishino 1979] Nishino, N.; Powers, J.C. Design of potent reversible inhibitors for thermolysin. Peptides containing zinc coordinating ligands and their use in affinity chromatography (1979), Biochemistry, 18, 4340-4347.
[Holmes 1981] Holmes, M.A.; Matthews, B.W. Binding of hydroxamic acid inhibitors to crystalline thermolysin suggests a pentacoordinate zinc intermediate in catalysis (1981), Biochemistry, 20, 6912-6920.
[Matthews 1972] Matthews, B.W.; Colman, P.M.; Jansonius, J.N.; Titani, K.; Walsh, K.A.; Neurath, H. Structure of thermolysin (1972), Nat. New Biol., 238, 41-43.
[Morihara 1968] Morihara, K.; Tsuzuki, H.; Oka, T. Comparison of the specificities of various neutral proteinases from microorganisms (1968), Arch. Biochem. Biophys., 123, 572-588.
[Marie-Claire 1997] Marie-Claire, C.; Ruffet, E.; Antonczak, S.; Beaumont, A.; O'Donohue, M.; Roques, B.P.; Fournie-Zaluski, M.C. Evidence by site-directed mutagenesis that arginine 203 of thermolysin and arginine 717 of neprilysin (neutral endopeptidase) play equivalent critical roles in substrate hydrolysis and inhibitor binding (1997), Biochemistry, 36, 13938-13945.
[Gaucher 1999] Gaucher, J.F.; Selkti, M.; Tiraboschi, G.; Prange, T.; Roques, B.P.; Tomas, A.; Fournie-Zaluski, M.C. Crystal structures of alpha-mercaptoacyldipeptides in the thermolysin active site: structural parameters for a Zn monodentation or bidentation in metalloendopeptidases (1999), Biochemistry, 38, 12569-12576.
[Ligne 1997] Ligne, T.; Pauthe, E.; Monti, J.P.; Gacel, G.; Larreta-Garde, V. Additional data about thermolysin specificity in buffer- and glycerol-containing media (1997), Biochim. Biophys. Acta, 1337, 143-148.
[Kudryashova 1998] Kudryashova, E.V.; Mozhaev, V.V.; Balny, C. Catalytic activity of thermolysin under extremes of pressure and temperature: modulation by metal ions (1998), Biochim. Biophys. Acta, 1386, 199-210.
[Takeuchi 1999] Takeuchi, T.; Bottcher, A.; Quezada, C.M.; Meade, T.J.; Gray, H.B. Inhibition of thermolysin and human alpha-thrombin by cobalt(III) Schiff base complexes (1999), Bioorg. Med. Chem., 7, 815-819.
[Murakami 2001] Murakami, Y.; Chiba, K.; Oda, T.; Hirata, A. Novel kinetic analysis of enzymatic dipeptide synthesis: effect of pH and substrates on thermolysin catalysis (2001), Biotechnol. Bioeng., 74, 406-415.
[Marie-Claire 1998] Marie-Claire, C.; Ruffet, E.; Tiraboschi, G.; Fournie-Zaluski, M.C. Differences in transition state stabilization between thermolysin (EC 3.4.24.27) and neprilysin (EC 3.4.24.11) (1998), FEBS Lett., 438, 215-219.
[Inouye 1997] Inouye, K.; Lee, S.B.; Nambu, K.; Tonomura, B. Effects of pH, temperature, and alcohols on the remarkable activation of thermolysin by salts (1997), J. Biochem., 122, 358-364.
[Kuzuya 2001] Kuzuya, K.; Inouye, K. Effects of cobalt-substitution of the active zinc ion in thermolysin on its activity and active-site microenvironment (2001), J. Biochem., 130, 783-788.
[Muta 2002] Muta, Y.; Inouye, K. Inhibitory effects of alcohols on thermolysin activity as examined using a fluorescent substrate (2002), J. Biochem., 132, 945-951.
[Baltora-Rosset 1999] Baltora-Rosset, S.; Aboubeker, A.; Dupradeau, F.Y.; Pauthe, E.; Gacel, G.A.; Larreta-Garde, V.; Monti, J.P. Structural studies by 1H NMR and molecular modeling of peptide substrates of thermolysin in relation with its proteasic activity in water and glycerol (1999), J. Biomol. Struct. Dyn., 16, 1061-1074.
[English 1999] English, A.C.; Done, S.H.; Caves, L.S.; Groom, C.R.; Hubbard, R.E. Locating interaction sites on proteins: the crystal structure of thermolysin soaked in 2% to 100% isopropanol (1999), Proteins, 37, 628-640.
[Oyama 1992] Oyama, K. The industrial production of aspartame (1992), Chirality Ind., 1, 237-247.
[Oneda 2004] Oneda, H.; Muta, Y.; Inouye, K. Substrate-dependent activation of thermolysin by salt (2004), Biosci. Biotechnol. Biochem., 68, 1811-1813.
[Kawasaki 2005] Kawasaki, T.; Hoshino, Y.; Ishizu, Y.; Mizushiro, Y.; Okahata, Y. Control of hydrolysis and condensation activities of thermolysin by ultrasound irradiation (2005), Chem. Lett., 34, 1602-1603.
[Oda 2005] Oda, K.; Takahashi, T.; Takada, K.; Tsunemi, M.; Ng, K.K.; Hiraga, K.; Harada, S. Exploring the subsite-structure of vimelysin and thermolysin using FRETS-libraries (2005), FEBS Lett., 579, 5013-5018.
[Lapointe 2004] Lapointe, J.; Molle, D.; Gauthier, S.F.; Pouliot, Y. Effect of calcium on thermolysin hydrolysis of ?-casein tryptic peptides (2004), Int. Dairy J., 14, 185-193.
[NNegue 2006] NNegue, M.; Miclo, L.; Girardet, J.; Campagna, S.; Molle, D.; Gaillard, J. Proteolysis of bovine ?-lactalbumin by thermolysin during thermal denaturation (2006), Int. Dairy J., 16, 1157-1167.
[Matsumiya 2004] Matsumiya, Y.; Nishikawa, K.; Aoshima, H.; Inouye, K.; Kubo, M. Analysis of autodegradation sites of thermolysin and enhancement of its thermostability by modifying Leu155 at an autodegradation site (2004), J. Biochem., 135, 547-553.
[Kusano 2006] Kusano, M.; Yasukawa, K.; Hashida, Y.; Inouye, K. Engineering of the pH-dependence of thermolysin activity as examined by site-directed mutagenesis of Asn112 located at the active site of thermolysin (2006), J. Biochem., 139, 1017-1023.
[Hernandez-Ledesma 2006] Hernandez-Ledesma, B.; Ramos, M.; Recio, I.; Amigo, L. Effect of beta-lactoglobulin hydrolysis with thermolysin under denaturing temperatures on the release of bioactive peptides (2006), J. Chromatogr. A, 1116, 31-37.
[Inouye 2006] Inouye, K.; Minoda, M.; Takita, T.; Sakurama, H.; Hashida, Y.; Kusano, M.; Yasukawa, K. Extracellular production of recombinant thermolysin expressed in Escherichia coli, and its purification and enzymatic characterization (2006), Protein Expr. Purif., 46, 248-255.
[Yasukawa 2007a] Yasukawa, K.; Inouye, K. Improving the activity and stability of thermolysin by site-directed mutagenesis (2007), Biochim. Biophys. Acta, 1774, 1281-1288.
[Takita 2008] Takita, T.; Aono, T.; Sakurama, H.; Itoh, T.; Wada, T.; Minoda, M.; Yasukawa, K.; Inouye, K. Effects of introducing negative charges into the molecular surface of thermolysin by site-directed mutagenesis on its activity and stability (2008), Biochim. Biophys. Acta, 1784, 481-488.
[Inouye 2007b] Inouye, K.; Kusano, M.; Hashida, Y.; Minoda, M.; Yasukawa, K. Engineering, expression, purification, and production of recombinant thermolysin (2007), Biotechnol. Annu. Rev., 13, 43-64.
[Tatsumi 2007] Tatsumi, C.; Hashida, Y.; Yasukawa, K.; Inouye, K. Effects of site-directed mutagenesis of the surface residues Gln128 and Gln225 of thermolysin on its catalytic activity (2007), J. Biochem., 141, 835-842.
[Hashida 2007a] Hashida, Y.; Inouye, K. Kinetic analysis of the activation-and-inhibition dual effects of cobalt ion on thermolysin activity (2007), J. Biochem., 141, 843-853.
[Hashida 2007b] Hashida, Y.; Inouye, K. Molecular mechanism of the inhibitory effect of cobalt ion on thermolysin activity and the suppressive effect of calcium ion on the cobalt ion-dependent inactivation of thermolysin (2007), J. Biochem., 141, 879-888.
[Gokhale 2007] Gokhale, N.H.; Bradford, S.; Cowan, J.A. Stimulation and oxidative catalytic inactivation of thermolysin by copper.Cys-Gly-His-Lys (2007), J. Biol. Inorg. Chem., 12, 981-987.
[Pazhang 2006] Pazhang, M.; Khajeh, K.; Ranjbar, B.; Hosseinkhani, S. Effects of water-miscible solvents and polyhydroxy compounds on the structure and enzymatic activity of thermolysin (2006), J. Biotechnol., 127, 45-53.
[Blumberger 2007] Blumberger, J.; Lamoureux, G.; Klein, M.L. Peptide hydrolysis in thermolysin: ab initio QM/MM investigation of the Glu143-assisted water addition mechanism (2007), J. Chem. Theory Comput., 3, 1837-1850.
[Yasukawa 2007b] Yasukawa, K.; Kusano, M.; Inouye, K. A new method for the extracellular production of recombinant thermolysin by co-expressing the mature sequence and pro-sequence in Escherichia coli (2007), Protein Eng. Des. Sel., 20, 375-383.
[Yasukawa 2006] Yasukawa, K.; Kusano, M.; Nakamura, K.; Inouye, K. Characterization of Gly-D-Phe, Gly-L-Leu, and D-Phe as affinity ligands to thermolysin (2006), Protein Expr. Purif., 46, 332-336.
[Wladyka 2008] Wladyka, B.; Bista, M.; Sabat, A.J.; Bonar, E.; Grzeszczuk, S.; Hryniewicz, W.; Dubin, A. A novel member of the thermolysin family, cloning and biochemical characterization of metalloprotease from Staphylococcus pseudintermedius (2008), Acta Biochim. Pol., 55, 525-536.
[Cronier 2008] Cronier, S.; Gros, N.; Tattum, M.H.; Jackson, G.S.; Clarke, A.R.; Collinge, J.; Wadsworth, J.D. Detection and characterization of proteinase K-sensitive disease-related prion protein with thermolysin (2008), Biochem. J., 416, 297-305.
[Kusano 2009] Kusano, M.; Yasukawa, K.; Inouye, K. Insights into the catalytic roles of the polypeptide regions in the active site of thermolysin and generation of the thermolysin variants with high activity and stability (2009), J. Biochem., 145, 103-113.
[Khan 2009] Khan, M.T.; Fuskevag, O.M.; Sylte, I. Discovery of potent thermolysin inhibitors using structure based virtual screening and binding assays (2009), J. Med. Chem., 52, 48-61.
[Dong 2008] Dong, M.; Liu, H. Origins of the different metal preferences of Escherichia coli peptide deformylase and Bacillus thermoproteolyticus thermolysin: a comparative quantum mechanical/molecular mechanical study (2008), J. Phys. Chem. B, 112, 10280-10290.
[Marguerre 2009] Marguerre, A.K.; Kraemer, R. Lanthanide-based fluorogenic peptide substrate for the highly sensitive detection of thermolysin (2009), Bioorg. Med. Chem. Lett., 19, 5757-5759.
[Khan 2010] Khan, M.T.; Khan, R.; Wuxiuer, Y.; Arfan, M.; Ahmed, M.; Sylte, I. Identification of novel quinazolin-4(3H)-ones as inhibitors of thermolysin, the prototype of the M4 family of proteinases (2010), Bioorg. Med. Chem., 18, 4317-4327.
[Adekoya 2009] Adekoya, O.A.; Sylte, I. The thermolysin family (M4) of enzymes: therapeutic and biotechnological potential (2009), Chem. Biol. Drug Des., 73, 7-16.
[Asaoka 2009] Asaoka, K.; Yasukawa, K.; Inouye, K. Coagulation of soy proteins induced by thermolysin and comparison of the coagulation reaction with that induced by subtilisin Carlsberg (2009), Enzyme Microb. Technol., 44, 229-234.
[Kusano 2010a] Kusano, M.; Yasukawa, K.; Inouye, K. Synthesis of N-carbobenzoxy-L-aspartyl-L-phenylalanine methyl ester catalyzed by thermolysin variants with improved activity (2010), Enzyme Microb. Technol., 46, 320-325.
[Kusano 2010b] Kusano, M.; Yasukawa, K.; Inouye, K. Effects of the mutational combinations on the activity and stability of thermolysin (2010), J. Biotechnol., 147, 7-16.
[Hu 2009] Hu, Z.; Jiang, J. Chiral separation of racemic phenylglycines in thermolysin crystal: a molecular simulation study (2009), J. Phys. Chem. B, 113, 15851-15857.
[Matsumiya 2011] Matsumiya, Y.; Murata, N.; Inouye, K.; Kubo, M. Further stabilization of Leu155 mutant thermolysins by mutation of an autodegradation site (2011), Appl. Biochem. Biotechnol., 166, 735-743.
[Ceruso 2012] Ceruso, M.; Howe, N.; Malthouse, J.P. Mechanism of the binding of Z-L-tryptophan and Z-L-phenylalanine to thermolysin and stromelysin-1 in aqueous solutions (2012), Biochim. Biophys. Acta, 1824, 303-310.
[Menach 2010] Menach, E.; Yasukawa, K.; Inouye, K. Effects of site-directed mutagenesis of the loop residue of the N-terminal domain Gly117 of thermolysin on its catalytic activity (2010), Biosci. Biotechnol. Biochem., 74, 2457-2462.
[Eijsink 2011] Eijsink, V.; Matthews, B.; Vriend, G. The role of calcium ions in the stability and instability of a thermolysin-like protease (2011), Protein Sci., 20, 1346-1355.
[Birrane 2014] Birrane, G.; Bhyravbhatla, B.; Navia, M. Synthesis of aspartame by thermolysin: an x-ray structural study (2014), ACS Med. Chem. Lett., 5, 706-710.
[Chen 2012] Chen, F.; Zhang, F.; Du, F.; Wang, A.; Gao, W.; Wang, Q.; Yin, X.; Xie, T. A novel and efficient method for the immobilization of thermolysin using sodium chloride salting-in and consecutive microwave irradiation (2012), Biores. Technol., 115, 158-163.
[Sato 2012] Sato, Y.; Toyoda, T.; Shimizu-Ibuka, A.; Tamura, T.; Kobayashi-Hattori, K.; Nakamura, T.; Arai, S.; Mura, K. Novel angiotensin I-converting enzyme inhibitory peptides found in a thermolysin-treated elastin with antihypertensive activity (2012), Biosci. Biotechnol. Biochem., 76, 1329-1333.
[Adekoya 2014] Adekoya, O.; Sjoeli, S.; Wuxiuer, Y.; Bilto, I.; Marques, S.; Santos, M.; Nuti, E.; Cercignani, G.; Rossello, A.; Winberg, J.; Sylte, I. Inhibition of pseudolysin and thermolysin by hydroxamate-based MMP inhibitors (2014), Eur. J. Med. Chem., 89, 340-348.
[Ke 2013] Ke, Q.; Chen, A.; Minoda, M.; Yoshida, H. Safety evaluation of a thermolysin enzyme produced from Geobacillus stearothermophilus (2013), Food Chem. Toxicol., 59, 541-548.
[Menach 2012] Menach, E.; Yasukawa, K.; Inouye, K. Effects of site-directed mutagenesis of Asn116 in the beta-hairpin of the N-terminal domain of thermolysin on its activity and stability (2012), J. Biochem., 152, 231-239.
[Yang 2013] Yang, J.; Li, J.; Mai, Z.; Tian, X.; Zhang, S. Purification, characterization, and gene cloning of a cold-adapted thermolysin-like protease from Halobacillus sp. SCSIO 20089 (2013), J. Biosci. Bioeng., 115, 628-632.
[Kim 2015] Kim, C.; Lee, D.; Lee, C.; Ahn, I. Dityrosine-based substrates for the selective and sensitive assay of thermolysin (2015), J. Ind. Eng. Chem., 21, 248-253.
[Osago 2018] Osago, H.; Kobayashi-Miura, M.; Hamasaki, Y.; Hara, N.; Hiyoshi, M.; Tsuchiya, M. Complete solubilization of cartilage using the heat-stable protease thermolysin for comprehensive GAG analysis (2018), Anal. Biochem., 548, 115-118 .
[Rocha-Martin 2018] Rocha-Martin, J.; Fernandez-Lorente, G.; Guisan, J. Sequential hydrolysis of commercial casein hydrolysate by immobilized trypsin and thermolysin to produce bioactive phosphopeptides (2018), Biocatal. Biotransform., 36, 159-171 .
[Chura-Chambi 2018] Chura-Chambi, R.M.; Fraga, T.R.; da Silva, L.B.; Yamamoto, B.B.; Isaac, L.; Barbosa, A.S.; Morganti, L. Leptospira interrogans thermolysin refolded at high pressure and alkaline pH displays proteolytic activity against complement C3 (2018), Biotechnol. Rep., 19, e00266 .